S-methyl-5-thio-α-D-ribose 1-phosphate degradation II

Organisms with evidence: Rhodospirillum rubrum, Klebsiella pneumoniae, Arabidopsis thaliana, Escherichia coli ATCC 25922, Thermus thermophilus HB8
Source: MetaCyc
The source copy stores no step order; order and directions below are inferred from shared metabolites.

Reactions in order:
1. S-methyl-5-thio-α-D-ribose 1-phosphate <=> 5-(methylsulfanyl)-ribulose 1-phosphate (EC 5.3.1.23; 5.3.1.23-RXN)
   enzyme: methylthioribose-1-phosphate isomerase [Rhodospirillum rubrum], encoded by mtnA (Rru_A0360)
   enzyme: 5-methylthioribose-1-phosphate isomerase [Klebsiella pneumoniae], encoded by mtnA (KPK_3949)
   enzyme: 5-methylthioribose-1-phosphate isomerase, gene not recorded
   enzyme: 5-methylthioribose-1-phosphate isomerase [Arabidopsis thaliana], encoded by MTI1
   enzyme: 5-methylthioribose-1-phosphate isomerase [Escherichia coli ATCC 25922], encoded by mtnA (J7QBE0)
2. 5-(methylsulfanyl)-ribulose 1-phosphate => 1-(methylsulfanyl)xylulose 5-phosphate (EC 5.3.3.23; RXN-14006)
   enzyme: 5-methylthioribulose-1-phosphate isomerase [Rhodospirillum rubrum], encoded by rlp (Rru_A1998)
3. 1-(methylsulfanyl)xylulose 5-phosphate + glutathione => 1-deoxy-D-xylulose 5-phosphate + S-(methylsulfanyl)glutathione (EC 2.8.4.6; RXN-21333)
   enzyme: 1-methylthio-D-xylulose 5-phosphate methylsulfurylase [Rhodospirillum rubrum], encoded by Rru_A2000
4. S-(methylsulfanyl)glutathione + glutathione => methanethiol + glutathione disulfide (RXN-21334)
   no enzyme is linked to this step in the database
5. O-acetyl-L-homoserine + methanethiol => L-methionine + acetate + H+ (EC 2.5.1.49; O-ACETYLHOMOSERINE-THIOL-LYASE-RXN)
   enzyme: O-acetylhomoserine aminocarboxypropyltransferase [Rhodospirillum rubrum], encoded by oah (Q2RWB7)
   enzyme: O-acetyl-L-homoserine sulfhydrylase [Thermus thermophilus], encoded by oah1 (TTHA0760); cofactors: pyridoxal 5'-phosphate; inhibited by L-methionine

Genes (6): mtnA, MTI1, rlp, Rru_A2000, oah, oah1

Identifier: PWY-7174
Synonyms: S-methyl-5-thio-α-D-ribose 1-phosphate degradation II; MTA-isoprenoid shunt
Pathway class: S-methyl-5-thio-α-D-ribose 1-phosphate Degradation
Linked pathways: L-methionine -> S-adenosyl-L-methionine biosynthesis; 1-deoxy-D-xylulose 5-phosphate -> methylerythritol phosphate pathway I
Expected taxonomic range: Bacteria
Key reactions: 1-methylthio-D-xylulose 5-phosphate methylsulfurylase
